Class: enzyme

Ligands:
1. compound 5 [PMID: 21741839] (inhibitor, inhibition; pKi 7.7; human; PMID 21741839)
2. inhibitor 1 [Colombo et al., 2012] (inhibitor, inhibition; pKi 8.1; human; PMID 24900505)

Target: transmembrane serine protease 11D
Family: S1: Chymotrypsin
Genes: human TMPRSS11D; mouse Tmprss11d; rat Tmprss11d